Caption: Signalling cascade initiated by insulin binding to the insulin receptor (INSR). (a) After insulin binding, receptors aggregate, and autophosphorylation occurs on multiple tyrosine residues, attracting the adaptor protein SHC, which becomes phosphorylated, leading to the activation of the Ras/RAF/MEK/ERK pathway. INSR phosphorylation at Y960 recruits insulin receptor substrate 1 (IRS1), phosphorylating it on Y612, Y632 and Y662. Y612 and Y632 phosphorylation are responsible for the recruitment and activation of PI3K, which leads to Akt activation and, ultimately, to GLUT4 translocation to the plasma membrane in those cells where it is expressed. IRS-1 tyrosine phosphorylation also recruits activated ERK, which causes IRS1 serine phosphorylation, attracting the phosphatase SHP2 and resulting in IRS-1 tyrosine dephosphorylation. This promotes IRS1 interaction with AP2, triggering the internalisation of INSR [,]. Once internalised, receptor-mediated signalling is still maintained. Indeed, in the case of clathrin-mediated endocytosis (b), up to 50% of insulin-stimulated PI3K activity is generated from internalised receptors []. However, (c) in cells where INSR is internalised through caveolin-1 (e.g., pancreatic β-cells), ERK activation is enhanced []. This indicates that, depending on the type of endocytosis and endosomes localisation, there could be separate insulin-induced activation hubs.
Paper: Revising Endosomal Trafficking under Insulin Receptor Activation. Maria J. Iraburu, et al. Int J Mol Sci. 2021 Jul;22(13):6978. PMC8268289, F1
Pathway figure: Revising Endosomal Trafficking under Insulin Receptor Activation
